Pathway figure: Simplified description of the p53 pathway in response to cellular stress
Paper: Tumor-Targeted Delivery of the p53-Activating Peptide VIP116 with PEG-Stabilized Lipodisks. Sara Lundsten, et al. Nanomaterials (Basel). 2020 Apr;10(4):783. PMC7221704, F1
Text mining of the figure suggests these Homo sapiens genes: MDM2, MDM4, TP53
